Reaction: 1,2-Diacyl-sn-glycerol (1-hexadecanoyl,2-(11Z)-octadecenoyl, 16:0/18:1(11Z)) (MNXM145578) + 1-octadecanoyl,2-(9Z)-octadecenoyl-sn-glycerol 3-phosphate (MNXM145678) = Triacylglycerol (16:0/18:1(11Z)/18:1(9Z)) (MNXM728646) + 1-octadecanoyl-sn-glycero-3-phosphate (MNXM734212)
Not balanced or not checked.
Compounds:
- 1,2-Diacyl-sn-glycerol (1-hexadecanoyl,2-(11Z)-octadecenoyl, 16:0/18:1(11Z)) (MNXM145578; biggM:12dgr16018111Z)
- 1-octadecanoyl,2-(9Z)-octadecenoyl-sn-glycerol 3-phosphate (MNXM145678; biggM:pa1801819Z)
- Triacylglycerol (16:0/18:1(11Z)/18:1(9Z)) (MNXM728646; biggM:tag16018111Z1819Z)
- 1-octadecanoyl-sn-glycero-3-phosphate (MNXM734212; chebi:74565), C21H41O7P, charge -2, SMILES CCCCCCCCCCCCCCCCCC(=O)OC[C@@H](O)COP(=O)([O-])[O-]

The same reaction in each source database:
- BiGG: 1-octadecanoyl-sn-glycerol 3-phosphate + Triacylglycerol (16:0/18:1(11Z)/18:1(9Z)) = 1,2-Diacyl-sn-glycerol (1-hexadecanoyl,2-(11Z)-octadecenoyl, 16:0/18:1(11Z)) + 1-octadecanoyl,2-(9Z)-octadecenoyl-sn-glycerol 3-phosphate

Names: Phospholipid: diacylglycerol acyltransferase (18:1(9Z))

Source identifiers: BiGG PLDAGAT16018111Z1819Z2
MetaNetX MNXR102907
